dTDP-4-oxo-2,6-dideoxy-L-glucose (cpd04026) in ModelSEED biochemistry

formula C16H22N2O14P2, charge -2, mass 528.0; SMILES Cc1cn([C@H]2C[C@H](O)[C@@H](COP(=O)([O-])OP(=O)([O-])O[C@@H]3C[C@@H](O)C(=O)[C@H](C)O3)O2)c(=O)[nH]c1=O; InChIKey AONILRCSLAIOQE-LSUSWQKBSA-L

KEGG C06622

Formed in:
- dTDP-4-oxo-2,6-dideoxy-alpha-D-glucose <=> dTDP-4-oxo-2,6-dideoxy-L-glucose (rxn03816, EC 5.1.3.-)
- dTDP-4-oxo-2,6-dideoxy-D-glucose <=> dTDP-4-oxo-2,6-dideoxy-L-glucose (rxn14314)
Consumed in:
- S-Adenosyl-L-methionine + dTDP-4-oxo-2,6-dideoxy-L-glucose <=> S-Adenosyl-homocysteine + H+ + dTDP-4-oxo-3-methyl-2,6-dideoxy-beta-L-glucose (rxn03817)